Amino Acids (Histidine) in Methanothermobacter thermautotrophicus str. Delta H
Subsystem of Casini2022 - genome scale metabolic model (iMTD22IC) of Methanothermobacter thermautotrophicus Delta H (BioModels MODEL2211290001), a genome-scale metabolic model of Methanothermobacter thermautotrophicus str. Delta H. It holds 11 reactions and 11 genes.

1. hisG: ATP phosphoribosyltransferase, EC 2.4.2.17
   ATP + 5-Phospho-alpha-D-ribose 1-diphosphate → Diphosphate + 1-(5-Phosphoribosyl)-ATP, Phosphoribosyl-ATP + Intracellular proton, H+_c  (cytosol)
   Genes: ISG35_07190 or ISG35_00505
   KEGG R01071

2. HisA: 1-(5-phosphoribosyl)-5-[(5-phosphoribosylamino)methylideneamino] imidazole-4-carboxamide isomerase, EC 5.3.1.16
   5-(5-Phospho-D-ribosylaminoformimino)-1-(5-phosphoribosyl)-imidazole-4-carboxamide + Intracellular proton, H+_c ⇌ phosphoribulosylformimino-AICAR-phosphate, 5-[(5-phospho-1-deoxyribulos-1-ylamino)methylideneamino]-1-(5-phosphoribosyl)imidazole-4-carboxamide  (cytosol)
   Genes: ISG35_03955 or ISG35_03105
   KEGG R04640

3. HisHF: Imidazole-glycerol-3-phosphate synthase, EC 4.3.2.10
   L-Glutamine + phosphoribulosylformimino-AICAR-phosphate, 5-[(5-phospho-1-deoxyribulos-1-ylamino)methylideneamino]-1-(5-phosphoribosyl)imidazole-4-carboxamide ⇌ Aicar, 5-Amino-1-(5-Phospho-D-ribosyl)imidazole-4-carboxamide + D-erythro-1-(Imidazol-4-yl)glycerol 3-phosphate, D-erythro-imidazole-glycerol-phosphate + L-Glutamate + 2 Intracellular proton, H+_c  (cytosol)
   Genes: ISG35_07280 and ISG35_06400
   KEGG R04558

4. HisB: Imidazoleglycerol-phosphate dehydratase, EC 4.2.1.19
   D-erythro-1-(Imidazol-4-yl)glycerol 3-phosphate, D-erythro-imidazole-glycerol-phosphate → H2O + imidazole acetol-phosphate, 3-(Imidazol-4-yl)-2-oxopropyl phosphate  (cytosol)
   Genes: ISG35_07000
   KEGG R03457

5. HisC: Histidinol-phosphate transaminase, EC 2.6.1.9
   L-Glutamate + imidazole acetol-phosphate, 3-(Imidazol-4-yl)-2-oxopropyl phosphate ⇌ 2-Oxoglutarate + L-Histidinol phosphate  (cytosol)
   Genes: ISG35_07600
   KEGG R03243

6. Histidinol-phosphatase, EC 3.1.3.15
   H2O + L-Histidinol phosphate ⇌ L-Histidinol + Phosphate  (cytosol)
   Genes: ISG35_07000
   KEGG R03013

7. Histidinol dehydrogenase step (Histidinal forming), EC 1.1.1.23
   L-Histidinol + NAD+ ⇌ Intracellular proton, H+_c + NADH + L-histidinal  (cytosol)
   Genes: ISG35_01015
   KEGG R03012

8. Histidinol dehydrogenase (histidine forming), EC 1.1.1.23
   H2O + NAD+ + L-histidinal ⇌ 2 Intracellular proton, H+_c + L-Histidine, glyoxaline-5-alanine + NADH  (cytosol)
   Genes: ISG35_01015
   KEGG R01163

9. Histidinol dehydrogenase (sum), EC 1.1.1.23
   H2O + L-Histidinol + 2 NAD+ ⇌ 3 Intracellular proton, H+_c + L-Histidine, glyoxaline-5-alanine + 2 NADH  (cytosol)
   Genes: ISG35_01015
   KEGG R01158

10. HisE: Phosphoribosyl-ATP pyrophosphatase, EC 3.6.1.31
   H2O + 1-(5-Phosphoribosyl)-ATP, Phosphoribosyl-ATP → 2 Intracellular proton, H+_c + Diphosphate + 1-(5-Phosphoribosyl)-AMP, phosphoribosyl-AMP  (cytosol)
   Genes: ISG35_06110
   KEGG R04035

11. HisI: Phosphoribosyl-AMP cyclohydrolase, EC 3.5.4.19
   H2O + 1-(5-Phosphoribosyl)-AMP, phosphoribosyl-AMP ⇌ 5-(5-Phospho-D-ribosylaminoformimino)-1-(5-phosphoribosyl)-imidazole-4-carboxamide  (cytosol)
   Genes: ISG35_01115
   KEGG R04037

Genes: ISG35_07190, ISG35_00505, ISG35_06110, ISG35_01115, ISG35_03955, ISG35_03105, ISG35_07280, ISG35_06400, ISG35_07000, ISG35_07600, ISG35_01015